Pathway: protein lipoylation via endogenous pathway
Organism: Burkholderia multivorans (strain ATCC 17616 / 249)

Class: Protein modification

Sub-pathway: protein N(6)-(lipoyl)lysine from octanoyl-[acyl-carrier-protein]
Step 1 of 2: Octanoyltransferase, gene lipB (Bmul_0416), UniProt A9AEG7, EC 2.3.1.181
  octanoyl-[ACP] + L-lysyl-[protein] = N(6)-octanoyl-L-lysyl-[protein] + holo-[ACP] + H(+) [RHEA:17665]
  Location: Cytoplasm
  Function: Catalyzes the transfer of endogenously produced octanoic acid from octanoyl-acyl-carrier-protein onto the lipoyl domains of lipoate-dependent enzymes. Lipoyl-ACP can also act as a substrate although octanoyl-ACP is likely to be the physiological substrate.
  Evidence for the pathway: by sequence model
